Data on one enzyme class from the literature (BRENDA) (part 6 of 6)

Organism:
- sheep; Ovis aries aries [Moore 1998]

pH Optimum:
- 7.5 assay at; Homo sapiens [Ma 2020]

IC50 (mM):
- 0.000059 pH 7.5, 25°C Homo sapiens N-(2-(trifluoromethyl)benzyl)-N-(1,3-dimethyl-2,4-dioxo-1,2,3,4-tetrahydropyrimidin-5-yl)-3-(4-(4-isopropylbenzoyl)piperazin-1-yl)propanamide 0.000126 pH 7.5, 25°C Homo sapiens N-(2-chlorobenzyl)-N-(1,3-dimethyl-2,4-dioxo-1,2,3,4-tetrahydropyrimidin-5-yl)-3-(4-(4-isopropylbenzoyl)piperazin-1-yl)propanamide 0.000149 pH 7.5, 25°C Homo sapiens N-(2-methylbenzyl)-N-(1,3-dimethyl-2,4-dioxo-1,2,3,4-tetrahydropyrimidin-5-yl)-3-(4-(4-isopropylbenzoyl)piperazin-1-yl)propanamide 0.000379 pH 7.5, 25°C Homo sapiens N-(3-(trifluoromethyl)benzyl)-N-(1,3-dimethyl-2,4-dioxo-1,2,3,4-tetrahydropyrimidin-5-yl)-3-(4-(4-isopropylbenzoyl)piperazin-1-yl)propanamide 0.000385 pH 7.5, 25°C Homo sapiens N-(3-chlorobenzyl)-N-(1,3-dimethyl-2,4-dioxo-1,2,3,4-tetrahydropyrimidin-5-yl)-3-(4-(4-isopropylbenzoyl)piperazin-1-yl)propanamide 0.000429 pH 7.5, 25°C Homo sapiens N-(2-fluorobenzyl)-N-(1,3-dimethyl-2,4-dioxo-1,2,3,4-tetrahydropyrimidin-5-yl)-3-(4-(4-isopropylbenzoyl)piperazin-1-yl)propanamide 0.000715 pH 7.5, 25°C Homo sapiens N-(3-methylbenzyl)-N-(1,3-dimethyl-2,4-dioxo-1,2,3,4-tetrahydropyrimidin-5-yl)-3-(4-(4-isopropylbenzoyl)piperazin-1-yl)propanamide 0.000872 pH 7.5, 25°C Homo sapiens N-(2-methoxybenzyl)-N-(1,3-dimethyl-2,4-dioxo-1,2,3,4-tetrahydropyrimidin-5-yl)-3-(4-(4-isopropylbenzoyl)piperazin-1-yl)propanamide 0.000966 pH 7.5, 25°C Homo sapiens N-(3-methoxybenzyl)-N-(1,3-dimethyl-2,4-dioxo-1,2,3,4-tetrahydropyrimidin-5-yl)-3-(4-(4-isopropylbenzoyl)piperazin-1-yl)propanamide 0.001075 pH 7.5, 25°C Homo sapiens N-(3-fluorobenzyl)-N-(1,3-dimethyl-2,4-dioxo-1,2,3,4-tetrahydropyrimidin-5-yl)-3-(4-(4-isopropylbenzoyl)piperazin-1-yl)propanamide 0.001135 pH 7.5, 25°C Homo sapiens N-benzyl-N-(1,3-dimethyl-2,4-dioxo-1,2,3,4-tetrahydropyrimidin-5-yl)-3-(4-(4-isopropylbenzoyl)piperazin-1-yl)propanamide 0.001144 pH 7.5, 25°C Homo sapiens N-(4-methylbenzyl)-N-(1,3-dimethyl-2,4-dioxo-1,2,3,4-tetrahydropyrimidin-5-yl)-3-(4-(4-isopropylbenzoyl)piperazin-1-yl)propanamide 0.00121 pH 7.5, 25°C Homo sapiens 8-[[4-(3-furoyl)-1-piperazinyl]methyl]-1,3-dimethyl-7-(3-methylbutyl)-3,7-dihydro-1H-purine-2,6-dione; Homo sapiens [Ma 2020]

Enzyme: EC 1.2.1.36: retinal dehydrogenase.
Names used:
- RALDH3 (isoform); Mus musculus, Gallus gallus, Homo sapiens [Sima 2009, BRENDA reference 762796, Bui 2021, BRENDA reference 763752]
- Raldh4; Danio rerio, Mus musculus [Liang 2008, Sima 2009]
- Raldh4 (isoform); Mus musculus [Sima 2009]
- RDH12; Mus musculus [Kurth 2007]
- RDH13; Homo sapiens [Belyaeva 2008]
- retialdehyde dehydrogenase; Mus musculus [Ruehl 2006]
- Retinal dehydrogenase; Rattus norvegicus, Mus musculus, Taeniopygia guttata [Everts 2005, Graham 2006, Molotkov 2005, Vermot 2006, Huq 2006, Kim 2005]
- retinal dehydrogenase 1; Mus musculus [Huang 2009, Goswami 2009]
- retinal dehydrogenase 2; Rattus norvegicus, Mus musculus [Ahrendt 2008, Huang 2009]
- retinal dehydrogenase 3; Mus musculus [Sima 2009, Huang 2009]
- retinal dehydrogenase 4; Mus musculus [Sima 2009]
- retinal dehydrogenase type-2; Mus musculus [Gagnon 2002]
- retinal dehydrogenase-2; Rattus norvegicus [Mey 2003]
- retinal dehydrogenase/reductase; Homo sapiens [Kirschner 2010]
- retinal short-chain dehydrogenase/reductase; Homo sapiens [Kirschner 2010]
- retinalaldehyde dehydrogenase 2; Mus musculus [Ribes 2006, Vermot 2006]
- retinaldehyde dehydrogenase; Mus musculus, Rattus norvegicus, Taeniopygia guttata, Xenopus laevis, Gallus gallus, Homo sapiens [Duester 2003, Fujiwara 2006, Molotkov 2005, Kim 2005, Rahman 2006, Golz 2008, BRENDA reference 762796, Bui 2021, Farazuddin 2019, Thangavelu 2019, BRENDA reference 763752]
- retinaldehyde dehydrogenase 1; Rattus norvegicus, Mus musculus, Homo sapiens, Gallus gallus [Fujiwara 2006, Collard 2007, Fujiwara 2007, Elizondo 2009, Fujiwara 2009, Xu 2018, Ma 2020, BRENDA reference 762796, Bui 2021, BRENDA reference 763752]
- retinaldehyde dehydrogenase 2; Rattus norvegicus, Mus musculus, Xenopus laevis, Homo sapiens, Gallus gallus [Fujiwara 2006, Vermot 2005, Kot-Leibovich 2009, Ma 2020, BRENDA reference 762796, Bui 2021, BRENDA reference 763752]
- retinaldehyde dehydrogenase 3; Mus musculus, Rattus norvegicus, Homo sapiens [Graham 2006, Fujiwara 2006, Ma 2020]
- retinaldehyde dehydrogenase type II; Mus musculus [Bordelon 2004]
- retinaldehyde dehydrogenase type-1; Mus musculus [Gagnon 2003]
- retinaldehyde dehydrogenase-2; Rattus norvegicus [Kern 2007]
- retinaldehyde dehydrogenases; Rattus norvegicus [Wang 2011]
- retinol dehydrogenase 13; Homo sapiens [Belyaeva 2008]
- retSDR1; Homo sapiens [Kirschner 2010]
- testis-specific aldehyde dehydrogenase; Mus musculus [Maly 2003]
- thyroid-hormone-binding protein; Xenopus laevis [Yamauchi 2002]
- type 2 retinaldehyde dehydrogenase; Mus musculus [Maly 2003]
- xCTBP; Xenopus laevis [Yamauchi 2002]
- xCTBP/xALDH1; Xenopus laevis [Yamauchi 2002]
- zRalDH; Taeniopygia guttata [Kim 2005]

References:
[Gagnon 2002] Gagnon, I.; Duester, G.; Bhat, P.V. Kinetic analysis of mouse retinal dehydrogenase type-2 (RALDH2) for retinal substrates (2002), Biochim. Biophys. Acta, 1596, 156-162.
[Moore 1998] Moore, S.A.; Baker, H.M.; Blythe, T.; Kitson, K.E.; Kitson, T.M.; Baker, E.N. Sheep liver cytosolic aldehyde dehydrogenase: the structure reveals the basis for the retinal specificity of class 1 aldehyde dehydrogenases (1998), Structure, 6, 1541-1551.
[Mey 2003] Mey, J.; Babiuk, R.P.; Clugston, R.; Zhang, W.; Greer, J.J. Retinal dehydrogenase-2 is inhibited by compounds that induce congenital diaphragmatic hernias in rodents (2003), Am. J. Pathol., 162, 673-679.
[Gagnon 2003] Gagnon, I.; Duester, G.; Bhat, P.V. Enzymatic characterization of recombinant mouse retinal dehydrogenase type 1 (2003), Biochem. Pharmacol., 65, 1685-1690.
[Duester 2003] Duester, G.; Mic, F.A.; Molotkov, A. Cytosolic retinoid dehydrogenases govern ubiquitous metabolism of retinol to retinaldehyde followed by tissue-specific metabolism to retinoic acid (2003), Chem. Biol. Interact., 143-144, 201-210.
[Yamauchi 2002] Yamauchi, K.; Nakajima, J. Effect of coenzymes and thyroid hormones on the dual activities of Xenopus cytosolic thyroid-hormone-binding protein (xCTBP) with aldehyde dehydrogenase activity (2002), Eur. J. Biochem., 269, 2257-2264.
[Maly 2003] Maly, I.P.; Crotet, V.; Toranelli, M. The so-called "testis-specific aldehyde dehydrogenase" corresponds to type 2 retinaldehyde dehydrogenase in the mouse (2003), Histochem. Cell Biol., 119, 169-174.
[Bordelon 2004] Bordelon, T.; Montegudo, S.K.; Pakhomova, S.; Oldham, M.L.; Newcomer, M.E. A disorder to order transition accompanies catalysis in retinaldehyde dehydrogenase type II (2004), J. Biol. Chem., 279, 43085-43091.
[Everts 2005] Everts, H.B.; Sundberg, J.P.; Ong, D.E. Immunolocalization of retinoic acid biosynthesis systems in selected sites in rat (2005), Exp. Cell Res., 308, 309-319.
[Graham 2006] Graham, C.E.; Brocklehurst, K.; Pickersgill, R.W.; Warren, M.J. Characterization of retinaldehyde dehydrogenase 3 (2006), Biochem. J., 394, 67-75.
[Fujiwara 2006] Fujiwara, K.; Maekawa, F.; Kikuchi, M.; Takigami, S.; Yada, T.; Yashiro, T. Expression of retinaldehyde dehydrogenase (RALDH)2 and RALDH3 but not RALDH1 in the developing anterior pituitary glands of rats (2006), Cell Tissue Res., 328, 129-135.
[Molotkov 2005] Molotkov, A.; Molotkova, N.; Duester, G. Retinoic acid generated by Raldh2 in mesoderm is required for mouse dorsal endodermal pancreas development (2005), Dev. Dyn., 232, 950-957.
[Vermot 2005] Vermot, J.; Schuhbaur, B.; Le Mouellic, H.; McCaffery, P.; Garnier, J.M.; Hentsch, D.; Brulet, P.; Niederreither, K.; Chambon, P.; Dolle, P.; Le Roux, I. Retinaldehyde dehydrogenase 2 and Hoxc8 are required in the murine brachial spinal cord for the specification of Lim1+ motoneurons and the correct distribution of Islet1+ motoneurons (2005), Development, 132, 1611-1621.
[Ribes 2006] Ribes, V.; Wang, Z.; Dolle, P.; Niederreither, K. Retinaldehyde dehydrogenase 2 (RALDH2)-mediated retinoic acid synthesis regulates early mouse embryonic forebrain development by controlling FGF and sonic hedgehog signaling (2006), Development, 133, 351-361.
[Vermot 2006] Vermot, J.; Messaddeq, N.; Niederreither, K.; Dierich, A.; Dolle, P. Rescue of morphogenetic defects and of retinoic acid signaling in retinaldehyde dehydrogenase 2 (Raldh2) mouse mutants by chimerism with wild-type cells (2006), Differentiation, 74, 661-668.
[Huq 2006] Huq, M.D.; Tsai, N.P.; Gupta, P.; Wei, L.N. Regulation of retinal dehydrogenases and retinoic acid synthesis by cholesterol metabolites (2006), EMBO J., 25, 3203-3213.
[Kim 2005] Kim, Y.H.; Arnold, A.P. Distribution and onset of retinaldehyde dehydrogenase (zRalDH) expression in zebra finch brain: lack of sex difference in HVC and RA at early posthatch ages (2005), J. Neurobiol., 65, 260-268.
[Ruehl 2006] Ruehl, R.; Fritzsche, B.; Vermot, J.; Niederreither, K.; Neumann, U.; Schmidt, A.; Schweigert, F.J.; Dolle, P. Regulation of expression of the retinoic acid-synthesising enzymes retinaldehyde dehydrogenases in the uteri of ovariectomised mice after treatment with oestrogen, gestagen and their combination (2006), Reprod. Fertil. Dev., 18, 339-345.
[Rahman 2006] Rahman, F.B.; Yamauchi, K. Uncompetitive inhibition of Xenopus laevis aldehyde dehydrogenase 1A1 by divalent cations (2006), Zool. Sci., 23, 239-244.
[Belyaeva 2008] Belyaeva, O.V.; Korkina, O.V.; Stetsenko, A.V.; Kedishvili, N.Y. Human retinol dehydrogenase 13 (RDH13) is a mitochondrial short-chain dehydrogenase/reductase with a retinaldehyde reductase activity (2008), FEBS J., 275, 138-147.
[Collard 2007] Collard, F.; Vertommen, D.; Fortpied, J.; Duester, G.; Van Schaftingen, E. Identification of 3-deoxyglucosone dehydrogenase as aldehyde dehydrogenase 1A1 (retinaldehyde dehydrogenase 1) (2007), Biochimie, 89, 369-373.
[Fujiwara 2007] Fujiwara, K.; Kikuchi, M.; Takigami, S.; Kouki, T.; Yashiro, T. Expression of retinaldehyde dehydrogenase 1 in the anterior pituitary glands of adult rats (2007), Cell Tissue Res., 329, 321-327.
[Liang 2008] Liang, D.; Zhang, M.; Bao, J.; Zhang, L.; Xu, X.; Gao, X.; Zhao, Q. Expressions of Raldh3 and Raldh4 during zebrafish early development (2008), Gene Expr. Patterns, 8, 248-253.
[Kern 2007] Kern, J.; Schrage, K.; Koopmans, G.C.; Joosten, E.A.; McCaffery, P.; Mey, J. Characterization of retinaldehyde dehydrogenase-2 induction in NG2-positive glia after spinal cord contusion injury (2007), Int. J. Dev. Neurosci., 25, 7-16.
[Golz 2008] Golz, S.; Muehleisen, T.; Schulte, D.; Mey, J. Regulation of RALDH-1, RALDH-3 and CYP26A1 by transcription factors cVax/Vax2 and Tbx5 in the embryonic chick retina (2008), Int. J. Dev. Neurosci., 26, 435-445.
[Kurth 2007] Kurth, I.; Thompson, D.A.; Ruether, K.; Feathers, K.L.; Chrispell, J.D.; Schroth, J.; McHenry, C.L.; Schweizer, M.; Skosyrski, S.; Gal, A.; Huebner, C.A. Targeted disruption of the murine retinal dehydrogenase gene Rdh12 does not limit visual cycle function (2007), Mol. Cell. Biol., 27, 1370-1379.
[Sima 2009] Sima, A.; Parisotto, M.; Mader, S.; Bhat, P.V. Kinetic characterization of recombinant mouse retinal dehydrogenase types 3 and 4 for retinal substrates (2009), Biochim. Biophys. Acta, 1790, 1660-1664.
[Ahrendt 2008] Ahrendt, M.; Hammerschmidt, S.I.; Pabst, O.; Pabst, R.; Bode, U. Stromal cells confer lymph node-specific properties by shaping a unique microenvironment influencing local immune responses (2008), J. Immunol., 181, 1898-1907.
[Huang 2009] Huang, J.; Bi, Y.; Zhu, G.H.; He, Y.; Su, Y.; He, B.C.; Wang, Y.; Kang, Q.; Chen, L.; Zuo, G.W.; Luo, Q.; Shi, Q.; Zhang, B.Q.; Huang, A.; Zhou, L.; Feng, T.; Luu, H.H.; Haydon, R.C.; He, T.C.; Tang, N. Retinoic acid signalling induces the differentiation of mouse fetal liver-derived hepatic progenitor cells (2009), Liver Int., 29, 1569-1581.
[Goswami 2009] Goswami, S.; Angkasekwinai, P.; Shan, M.; Greenlee, K.J.; Barranco, W.T.; Polikepahad, S.; Seryshev, A.; Song, L.Z.; Redding, D.; Singh, B.; Sur, S.; Woodruff, P.; Dong, C.; Corry, D.B.; Kheradmand, F. Divergent functions for airway epithelial matrix metalloproteinase 7 and retinoic acid in experimental asthma (2009), Nat. Immunol., 10, 496-503.
[Elizondo 2009] Elizondo, G.; Medina-Diaz, I.M.; Cruz, R.; Gonzalez, F.J.; Vega, L. Retinoic acid modulates retinaldehyde dehydrogenase 1 gene expression through the induction of GADD153-C/EBPbeta interaction (2009), Biochem. Pharmacol., 77, 248-257.
[Kot-Leibovich 2009] Kot-Leibovich, H.; Fainsod, A. Ethanol induces embryonic malformations by competing for retinaldehyde dehydrogenase activity during vertebrate gastrulation (2009), Dis. Model. Mech., 2, 295-305.
[Fujiwara 2009] Fujiwara, K.; Kikuchi, M.; Horiguchi, K.; Kusumoto, K.; Kouki, T.; Kawanishi, K.; Yashiro, T. Estrogen receptor alpha regulates retinaldehyde dehydrogenase 1 expression in rat anterior pituitary cells (2009), Endocr. J., 56, 963-973.
[Kirschner 2010] Kirschner, R.D.; Rother, K.; Mueller, G.A.; Engeland, K. The retinal dehydrogenase/reductase retSDR1/DHRS3 gene is activated by p53 and p63 but not by mutants derived from tumors or EEC/ADULT malformation syndromes (2010), Cell Cycle, 9, 2177-2188.
[Wang 2011] Wang, C.; Kane, M.A.; Napoli, J.L. Multiple retinol and retinal dehydrogenases catalyze all-trans-retinoic acid biosynthesis in astrocytes (2011), J. Biol. Chem., 286, 6542-6553.
[Xu 2018] Xu, J.; Zhang, M.; Zhang, X.; Yang, H.; Sun, B.; Wang, Z.; Zhou, Y.; Wang, S.; Liu, X.; Liu, L. Contribution of hepatic retinaldehyde dehydrogenase induction to impairment of glucose metabolism by high-fat-diet feeding in C57BL/6J mice (2018), Basic Clin. Pharmacol. Toxicol., 123, 539-548 .
[Ma 2020] Ma, Z.; Jiang, L.; Li, G.; Liang, D.; Li, L.; Liu, L.; Jiang, C. Design, synthesis of 1,3-dimethylpyrimidine-2,4-diones as potent and selective aldehyde dehydrogenase 1A1 (ALDH1A1) inhibitors with glucose consumption improving activity (2020), Bioorg. Chem., 101, 103971 .
[BRENDA reference 762796] BRENDA reference 762796 
[Bui 2021] Bui, T.B.C.; Nosaki, S.; Kokawa, M.; Xu, Y.; Kitamura, Y.; Tanokura, M.; Hachimura, S.; Miyakawa, T. Evaluation of spice and herb as phyto-derived selective modulators of human retinaldehyde dehydrogenases using a simple in vitro method (2021), Biosci. Rep., 41, BSR20210491 .
[Farazuddin 2019] Farazuddin, M.; Goel, R.R.; Kline, N.J.; Landers, J.J.; O'Konek, J.J.; Baker, J.R. Nanoemulsion adjuvant augments retinaldehyde dehydrogenase activity in dendritic cells via MyD88 pathway (2019), Front. Immunol., 10, 916 .
[Thangavelu 2019] Thangavelu, G.; Lee, Y.C.; Loschi, M.; Schaechter, K.M.; Feser, C.J.; Koehn, B.H.; Nowak, E.C.; Zeiser, R.; Serody, J.S.; Murphy, W.J.; Munn, D.H.; Chambon, P.; Noelle, R.J.; Blazar, B.R. Dendritic cell expression of retinal aldehyde dehydrogenase-2 controls graft-versus-host disease lethality (2019), J. Immunol., 202, 2795-2805 .
[BRENDA reference 763752] BRENDA reference 763752